Type: protein
Organism: Homo sapiens

Targets:
1. [this protein] up-regulates the activity of ACKR4 by binding. PMID 23341447
2. [this protein] up-regulates the activity of CCR7 by binding. PMID 19497875

Regulator: CCL19
Identifier: Q99731
Protein name: C-C motif chemokine 19